Physiome JSim model: HbO.Dash__0

MODEL NUMBER: 0032 MODEL NAME: HbO.Dash SHORT DESCRIPTION: Hemoglobin O2 saturation curve at varied levels of PCO2 and pH. DETAILED DESCRIPTION: The program calculates Hb saturation with O2 at each PO2 from 0 to 100 mmHg, and Hb saturations with CO2 over the same range of PCO2s, both at differing background levels of pH. Background DPG is normally about 4.65 mM and temperature is 37.5C. The P50 for Hb-O2 saturation is 26 mmHg when RBC pH is 7.4 and PCO2 is 40 mmHg. The Hb-O2 saturation curves show the Bohr effect: raising PCO2 or lowering pH reduces the affinity of Hb for O2. HbCO2 saturation curves show the Haldane effect: raising PO2 reduces Hb affinity for CO2.
The model is within about 1% accuracy through the physiological range of PO2s above 20 mmHg, but overestimates saturation at lower PO2s. Solutions are steady-state, calculated algebraically, assuming instantaneous binding. See Frauenfelder for rebinding rates on flash photolysis.
Parameters are from Dash and Bassingthwaighte 2004, 2010; the latter publication corrects typographical errors introduced into the 2004 paper that was published without galley proofs being sent to the authors.
SHORTCOMINGS/GENERAL COMMENTS: Compare saturation curve with the more general formulation of Dash and Bassingthwaighte which accounts for CO2, pH, DPG, and Temperature.
This model is used in blood-tissue exchange models (convection-diffusion-reaction models as described by: Dash RK and Bassingthwaighte JB. Simultaneous blood-tissue exchange of oxygen, carbon dioxide, bicarbonate and hydrogen ion. Ann Biomed Eng 34(7): 1129-1148. 2006.
KEY WORDS: hemoglobin, oxygen, carbon dioxide, saturation, Haldane, Bohr, acidity, pH, blood gases, Hill equation, solubility, cooperativity, tutorial, Data
REFERENCES: (Primary) Dash RK and Bassingthwaighte JB. Erratum to: Blood HbO2 and HbCO2 dissociation curves at varied O2, CO2, pH, 2,3-DPG and Temperature Levels. Ann Biomed Eng 38(4): 1683-1701, 2010.
Adair GS: The hemoglobin system. VI. The oxygen dissociation curve of hemoglobin. J Biol Chem 63: 529-545, 1925.
Hill AV:The possible effects of the aggregation of the molecules of haemoglobin on its dissociation curves. J Physiol 40: iv-vii, 1910
Hill R:Oxygen dissociation curves of muscle hemoglobin. Proc Roy Soc Lond B 120: 472-480, 1936.
Roughton FJW, Deland EC, Kernohan JC, and Severinghaus JW: Some recent studies of the oxyhemoglobin dissociation curve of human blood under physiological conditions and the fitting of the Adair equation to the standard curve. In: Oxygen Affinity of Hemoglobin and Red Cell Acid Base Status. Proceedings of the Alfred Benzon Symposium IV Held at the Premises of the Royal Danish Academy of Sciences and Letters, Copenhagen 17-22 May, 1971, edited by Rorth M and Astrup P. Copenhagen: Munksgaard, 1972, p. 73-81.
Winslow RM, Swenberg M-L, Berger RL, Shrager RI, Luzzana M, Samaja M,and Rossi-Bernardi L: Oxygen equilibrium curve of normal human blood and its evaluation by Adair's equation. J Biol Chem 252: 2331-2337, 1977.
REVISION HISTORY: Original Author : Rnajan Dash Date: 2002 Revised by : JBB Date:21feb09 Revision: 1) Revised format Revised by : BEJ Date:14Jun2010 Revision: 1) Revised comments Revised by JBB:11sep2012: Update descriptions and references Revised by BEJ: Date: 26/Feb/10: add keyword Data Revised by BEJ: Date: 26/may/15: remove old reference
When citing JSim please use this reference: Butterworth E, Jardine BE, Raymond GM, Neal ML, Bassingthwaighte JB. JSim, an open-source modeling system for data analysis [v3; ref status: indexed, http://f1000r.es/3n0] F1000Research 2014, 2:288 (doi: 10.12688/f1000research.2-288.v3)


Rules and equations
- HpRBC = 1 * 10^(pH * (-1))
- term1 = K6p / HpRBC^1.014 * alphaO2^2.65
- term2 = 1 + K3 / HpRBC * alphaCO2 * pCO2 + HpRBC / K5
- term3 = 1 + K2 / HpRBC * alphaCO2 * pCO2 + HpRBC / K4
- KO2 = term1 * term2 / term3

Parameters
alphaO2 = 1.35e-06 M/mmHg; K5 = 1.38e-07 M; K4 = 6.9e-08 M; K3 = 3.45e-05; K2 = 0.000138; K6p = 49600 1/M^1.636; pCO2 = 40 mmHg; pH = 7.4; alphaCO2 = 3e-05 M/mmHg